Level of organisation: Cellular
Cell type: prolactin secreting cell
Component: process hyperplasia (D006965), object prolactin secreting cell (CL:0000439), action increased
Component: process hypertrophy (D006984), object prolactin secreting cell (CL:0000439), action increased
Upstream events: Increased, circulating estrogen levels
Downstream events: Increased, adenomas (pituitary)

Name: Increased, lactotroph hyperplasia and hypertrophy
Key event 1081, AOP-Wiki

Part of:
- GnRH pulse disruption leading to pituitary adenomas and carcinomas in the SD rat. (AOP 169, as key event)